8,8a-Deoxyoleandolide (cpd08786) in ModelSEED biochemistry

formula C20H36O6, charge 0, mass 372.0; SMILES C[C@@H]1[C@@H](O)[C@@H](C)C[C@@H](C)C(=O)[C@H](C)[C@@H](O)[C@@H](C)[C@@H](C)OC(=O)[C@H](C)[C@H]1O; InChIKey OLPAVFVRSHWADO-KYEFFAPUSA-N

KEGG C11989; MetaCyc CPD-13946

Formed in:
- Acetyl-CoA + 6 Methylmalonyl-CoA <=> 7 CoA + 6 CO2 + 8,8a-Deoxyoleandolide (rxn04314)
- 6 NADPH + 13 H+ + Malonyl-CoA + 6 L-methylmalonyl-CoA => H2O + 6 NADP + 7 CoA + 7 CO2 + 8,8a-Deoxyoleandolide (rxn15617)
- H2O [inside] + ATP [inside] + 8,8a-Deoxyoleandolide [inside] => ADP [inside] + Phosphate [inside] + H+ [inside] + 8,8a-Deoxyoleandolide [outside] (rxn18781, EC 3.6.3.44)
- 6 NADPH + Acetyl-CoA + 12 H+ + 6 D-methylmalonyl-CoA => H2O + 6 NADP + 7 CoA + 6 CO2 + 8,8a-Deoxyoleandolide (rxn23244, EC 2.3.1.-)
- 6 NADPH + 13 H+ + Malonyl-CoA + 6 Methylmalonyl-CoA => H2O + 6 NADP + 7 CoA + 7 CO2 + 8,8a-Deoxyoleandolide (rxn39723)
Consumed in:
- NADPH + O2 + 8,8a-Deoxyoleandolide => H2O + NADP + H+ + Oleandolide (rxn04315, EC 1.14.13.-)
- 2 NADPH + 2 O2 + 2 H+ + 8,8a-Deoxyoleandolide => 3 H2O + 2 NADP + Oleandolide (rxn39724)
- O2 + 8,8a-Deoxyoleandolide => H2O + Oleandolide (rxn48247)